MNXR194132: reaction in the MetaNetX namespace

Reaction: UDP + candesartan O-beta-D-glucuronoside = UDP-alpha-D-glucuronate + candesartan
Mass and charge balanced.
Compounds:
- UDP (MNXM1102128; chebi:58223), C9H11N2O12P2, charge -3, SMILES O=C1C=CN([C@@H]2O[C@H](COP(=O)([O-])OP(=O)([O-])[O-])[C@@H](O)[C@H]2O)C(=O)N1
- candesartan O-beta-D-glucuronoside (MNXM1114762; chebi:149522), C30H26N6O9, charge -2, SMILES CCOC1=NC2=C(C(C(=O)O[C@@H]3O[C@H](C(=O)[O-])[C@@H](O)[C@H](O)[C@H]3O)=CC=C2)N1CC1=CC=C(C2=CC=CC=C2C2=NN=N[N-]2)C=C1
- UDP-alpha-D-glucuronate (MNXM1104890; chebi:58052), C15H19N2O18P2, charge -3, SMILES O=C1C=CN([C@@H]2O[C@H](COP(=O)([O-])OP(=O)([O-])O[C@H]3O[C@H](C(=O)[O-])[C@@H](O)[C@H](O)[C@H]3O)[C@@H](O)[C@H]2O)C(=O)N1
- candesartan (MNXM1108225; chebi:149509), C24H18N6O3, charge -2, SMILES CCOC1=NC2=CC=CC(C(=O)[O-])=C2N1CC1=CC=C(C2=CC=CC=C2C2=NN=N[N-]2)C=C1

The same reaction in each source database:
- Rhea 63724: candesartan + UDP-alpha-D-glucuronate = candesartan O-beta-D-glucuronoside + UDP
